Phosphate bond hydrolysis by NTPDase proteins

Organism: Homo sapiens
Source: Reactome R-HSA-8850843; GO: nucleobase-containing small molecule catabolic process (GO:0034656)

The ectonucleoside triphosphate diphosphatase (E-NTPDase family) of ectonucleotidases includes 8 enzymes: NTPDase1 (encoded by the ENTPD1 gene), NTPDase2 (encoded by the ENTPD2 gene), NTPDase3 (encoded by the ENTPD3 gene), NTPDase4 (encoded by the ENTPD4 gene), NTPDase5 (encoded by the ENTPD5 gene), NTPDase6 (encoded by the ENTPD6 gene), NTPDase7 (encoded by the ENTPD7 gene) and NTPDase8 (encoded by the ENTPD8 gene). NTPDases hydrolyze nucleoside triphosphates and nucleoside diphosphates, producing the corresponding nucleoside monophosphates as final products. Different family members show different specificity for particular nucleotides. NTPDases are involved in various biological processes, such as hemostasis, immune response and development of the nervous system.
The catalytic domain of NTPDases is contained within the loop formed by a cluster of apyrase conserved regions (ACRs). All family members require divalent cations, such as calcium (Ca2+) or magnesium (Mg2+) ions, for catalytic activity. The hydrolysis involves a nucleophilic attack of a water molecule on the terminal phosphate of a nucleotide substrate.
All E-NTPDase family members are transmembrane proteins, associated with either plasma membrane (NTPDase1, NTPDase2, NTPDase3 and NTPDase8) or organelle membranes (NTPDase4 and NTPDase7). Two family members, NTPDase5 and NTPDase6, can be secreted into extracellular space following a proteolytic cleavage from the plasma membrane. NTPDases hydrolyze exocytoplasmic nucleotides, thus regulating the availability of ligands for purinergic receptors. Glycosylation and oligomerization are involved in the regulation of NTPDases, but have not been thoroughly studied.
For reviews of the NTPDase family, please refer to Robson et al. 2006 and Zimmermann et al. 2012.
Evidence (PubMed): 18404480, 22555564

Parent pathway: Nucleotide catabolism

Steps, following the curated links (steps without a link are placed after those that make their inputs):

Step 1: ATP + H2O => ADP + phosphate + H(+)
Equation: ATP,GTP,ITP,CTP,TTP,UTP + H2O -> Pi + H+ + ADP,GDP,IDP,CDP,TDP,UDP
Compartment: extracellular region
Enzyme or catalyst: ENTPD8:Ca2+,Mg2+ [plasma membrane], ribonucleoside triphosphate phosphatase activity (EC 3.6.1.15)
NTPDase8, encoded by the ENTPD8 gene, is an E-NTPDase family ectonucleotide phosphatase that, in the presence of Ca2+ or Mg2+, hydrolyzes NTPs to NMPs, via corresponding NDP intermediates. NTPDase8 is more efficient in hydrolyzing NTPs than NDPs. NTPDase8 provides the main ectonucleotide phosphatase activity in rat and porcine livers (Sevigny et al. 2000, Fausther et al. 2007).
Where:
  ATP,GTP,ITP,CTP,TTP,UTP = any of ATP, GTP, ITP, CTP, TTP, UTP
  TTP = dTTP(4-)
  ADP,GDP,IDP,CDP,TDP,UDP = any of ADP, GDP, IDP, CDP, TDP, UDP
  TDP = dTDP(3-)
  ENTPD8:Ca2+,Mg2+ = complex of ENTPD8, Ca2+,Mg2+
  Ca2+,Mg2+ = any of Ca2+, Mg2+
Evidence (PubMed): 17095758, 10681547
Next: step 2

Step 2: ADP + H2O => AMP + phosphate + H(+)
Equation: H2O + ADP,GDP,IDP,CDP,TDP,UDP -> Pi + AMP,GMP,IMP,CMP,TMP,UMP + H+
Compartment: extracellular region
Enzyme or catalyst: ENTPD8:Ca2+,Mg2+ [plasma membrane], nucleoside diphosphate phosphatase activity (EC 3.6.1.6)
NTPDase8, encoded by the ENTPD8 gene, is the main liver ectonucleotide phosphatase. NTPDase8 belongs to the E-NTPDase family of nucleotide phosphatases and can hydrolyze NDPs to corresponding NMPs (Sévigny et al. 2000, Bigonnesse et al. 2004, Fausther et al. 2007).
Where:
  AMP,GMP,IMP,CMP,TMP,UMP = any of AMP, GMP, IMP(2-), CMP, TMP, UMP
  GMP = guanosine 5'-monophosphate(2-)
  CMP = cytidine 5'-monophosphate(2-)
  TMP = dTMP(2-)
  UMP = uridine 5'-monophosphate(2-)
Evidence (PubMed): 15122917, 17095758, 10681547

Step 3: NTPDase1 hydrolyzes nucleoside triphosphates
Equation: H2O + NTP -> Pi + H+ + NDP
Compartment: extracellular region
Enzyme or catalyst: NTPDase1:Ca2+,Mg2+ [plasma membrane], ribonucleoside triphosphate phosphatase activity (EC 3.6.1.15)
NTPDase1 (CD39) is a plasma membrane-bound ectonucleotidase encoded by the ENTPD1 gene that hydrolyzes extracellular NTPs to NMPs, via corresponding NDP intermediates (Lemmens et al. 2000, Kukulski et al. 2005). NTPDase1 is expressed on endothelial cells, smooth muscle cells and most leukocytes. The vascular endothelial NTPDase1 regulates platelet aggregation and thrombosis (Kaczmarek et al. 1996, Enjoyji et al. 1999). In mice, NTPDase1 is expressed at the surface of epidermal dendritic cells (Langerhans cells) and is involved in regulation of immune response to skin irritants (Mizumoto et al. 2002). NTPDase1 expressed in vascular smooth muscle cells regulates vasomotion (Kauffenstein et al. 2010, reviewed by Kukulski et al. 2011). In regulatory T lymphocytes (Tregs) and other leukocytes NTPDase1 regulates inflammatory processes (Deaglio et al. 2007).
Where:
  NTP = nucleoside 5'-triphoshate(4-)
  NDP = nucleoside 5'-diphosphate(3-)
  NTPDase1:Ca2+,Mg2+ = complex of NTPDase1, Ca2+,Mg2+
  NTPDase1 = complex of 2 ENTPD1
Evidence (PubMed): 11927941, 18404504, 21586362, 10866813, 19640930, 8955160, 17502665, 10470077
Follows, from another pathway: ATP translocates from cytosol to extracellular space (stimuated by C3AR1:C3a) (in Purinergic signaling in leishmaniasis infection)
Next: step 5, step 4

Step 4: NTPDase1 hydrolyzes nucleoside diphosphates
Equation: H2O + NDP -> NMP + Pi + H+
Compartment: extracellular region
Enzyme or catalyst: NTPDase1:Ca2+,Mg2+ [plasma membrane], nucleoside diphosphate phosphatase activity (EC 3.6.1.6)
NTPDase1 (CD39), a plasma membrane-bound nucleotide phosphatase encoded by the ENTPD1 gene, hydrolyzes extracellular NDPs to corresponding NMPs (Lemmens et al. 2000, Kukulski et al. 2005) which contributes to inhibition of platelet aggregation and thrombosis (Kaczmarek et al. 1996, Enjyoji et al. 1999, Marcus et al. 2003).
Where:
  NMP = nucleoside 5'-monophosphate(2-)
Evidence (PubMed): 18404504, 14675084, 10866813, 8955160, 10470077

Step 5: UDP + H2O => UMP + phosphate + H(+)
Equation: H2O + ADP,GDP,CDP,UDP -> AMP,GMP,CMP,UMP + Pi + H+
Compartment: extracellular region
Enzyme or catalyst: ENTPD5:Ca2+,Mg2+, nucleoside diphosphate phosphatase activity (EC 3.6.1.6)
NTPDase5 (CD39L4), encoded by the ENTPD5 gene, is an E-NTPDase family member that is secreted to the extracellular space where it hydrolyzes nucleoside diphosphates UDP, GDP, CDP and ADP (listed in the order of preference) to nucleoside monophosphates UMP, GMP, CMP and AMP, respectively. In vitro, NTPDase5 can hydrolyze nucleoside triphosphates GTP, CTP, UTP and ATP to corresponding nucleoside diphosphates but with very low efficiency. NTPDase5 requires Ca2+ or Mg2+ for catalytic activity (Mulero et al. 1999). NTPDase5 is most catalytically active as a monomer, although it can also form disulfide-linked dimers (Mulero et al. 2000).
NTPDase5 may function in the endoplasmic reticulum (ER), where its UDPase activity could contribute to protein glycosylation and folding. NTPDase5 may alleviate ER stress induced by protein overload caused by oncogenic PI3K/AKT signaling in cancer cells. NTPDase5 is over-expressed in tumors with activated AKT and is known as the PCPH oncogene. The underlying mechanism of NTPDase5 over-expression may be AKT-mediated inhibition of FOXO proteins, which are probable transcriptional repressors of the ENTPD5 gene (Fang et al. 2010, Shen et al. 2011).
Where:
  ADP,GDP,CDP,UDP = any of UDP, GDP, CDP, ADP
  AMP,GMP,CMP,UMP = any of UMP, GMP, CMP, AMP
  ENTPD5:Ca2+,Mg2+ = complex of Ca2+,Mg2+, ENTPD5
Evidence (PubMed): 21074248, 22169232, 10400613, 11041857
Leads on, in another pathway, to: NT5E:Zn2+ hydrolyses NMN (in Purinergic signaling in leishmaniasis infection)

Step 6: NTPDase3 hydrolyzes nucleoside triphosphates
Equation: H2O + NTP -> Pi + H+ + NDP
Compartment: extracellular region
Enzyme or catalyst: ENTPD3:Ca2+,Mg2+ [plasma membrane], ribonucleoside triphosphate phosphatase activity (EC 3.6.1.15)
NTPDase3 (CD39L3), encoded by the ENTPD3 gene, is a plasma membrane-bound ectonucleotidase that hydrolyzes extracellular NTPs to NMPs via corresponding NDP intermediates (Smith and Kirley 1998, Lavoie et al. 2004, Kukulski et al. 2005). NTPDase3 is about 3 times more efficient in hydrolyzing ATP than ADP (Smith and Kirley 1998). NTPDase3 is expressed in some neurons (Belcher et al. 2006, Lavoie et al. 2010) where it may be involved in sleep-wake behaviour (Belcher et al. 2006). NTPDase3 is also expressed in islet cells where it may regulate insulin secretion (Lavoie et al. 2010).
Where:
  ENTPD3:Ca2+,Mg2+ = complex of ENTPD3, Ca2+,Mg2+
Evidence (PubMed): 18404504, 15130768, 9675246, 20682839, 16338080
Next: step 7

Step 7: NTPDase3 hydrolyzes nucleoside diphosphates
Equation: H2O + NDP -> NMP + Pi + H+
Compartment: extracellular region
Enzyme or catalyst: ENTPD3:Ca2+,Mg2+ [plasma membrane], nucleoside diphosphate phosphatase activity (EC 3.6.1.6)
NTPDase3 (CD39L3), encoded by the ENTPD3 gene, is a plasma membrane-bound ectonucleotidase that hydrolyzes extracellular NDPs to corresponding NMPs (Smith and Kirley 1998, Lavoie et al. 2004, Vorhoff et al. 2005, Kukulski et al. 2005).
Evidence (PubMed): 18404510, 18404504, 15130768, 9675246

Step 8: UTP + H2O => UDP + phosphate + H(+)
Equation: UTP,GTP,CTP,dTTP + H2O -> Pi + H+ + UDP,GDP,CDP,dTDP
Compartment: Golgi lumen
Enzyme or catalyst: ENTPD4:Ca2+ [Golgi membrane], ribonucleoside triphosphate phosphatase activity (EC 3.6.1.15)
NTPDase4 (UDPase), encoded by the ENTPD4 gene, is an E-NTPDase family member that localizes to the Golgi membrane and can hydrolyze nucleoside triphosphates UTP, GTP, CTP and TTP to nucleoside diphosphates UDP, GDP, CDP and TDP, respectively, in the Golgi lumen. NTPDase4 hydrolyzes nucleoside triphosphates less efficiently than nucleoside diphosphates. Ca2+ is needed for NTPDase4 activity (Wang and Guidotti 1998).
Where:
  UTP,GTP,CTP,dTTP = any of UTP, GTP, CTP, TTP
  UDP,GDP,CDP,dTDP = any of UDP, GDP, CDP, TDP
  ENTPD4:Ca2+ = complex of Ca2+, ENTPD4
Evidence (PubMed): 9556635
Next: step 9

Step 9: UDP + H2O => UMP + phosphate + H(+)
Equation: H2O + UDP,GDP,CDP,dTDP -> Pi + H+ + UMP,GMP,CMP,dTMP
Compartment: Golgi lumen
Enzyme or catalyst: ENTPD4:Ca2+ [Golgi membrane], nucleoside diphosphate phosphatase activity (EC 3.6.1.6)
NTPDase4 (UDPase), encoded by the ENTPD4 gene, belongs to the E-NTPDase family of nucleotide phosphatases. NTPDase4 localizes to the Golgi membrane, with active site on the Golgi lumen side. In the presence of Ca2+, NTPDase4 hydrolyzes nucleoside diphosphates UDP, GDP, CDP and dTDP to nucleoside monophosphates UMP, GMP, CMP and dTMP, respectively (Wang and Guidotti 1998).
Where:
  UMP,GMP,CMP,dTMP = any of UMP, GMP, CMP, TMP
Evidence (PubMed): 9556635

Step 10: GDP + H2O => GMP + phosphate + H(+)
Equation: H2O + CDP,GDP,IDP,UDP -> Pi + H+ + CMP,GMP,IMP,UMP
Compartment: extracellular region
Enzyme or catalyst: NTPDase6:Ca2+,Mg2+, nucleoside diphosphate phosphatase activity (EC 3.6.1.6)
NTPDase6 (CD39L2), encoded by the ENTPD6 gene, is an ectonucleotide phosphatase of the E-NTPDase family that can be secreted (Yeung et al. 2000). Secretion involves the removal of the first 77 amino acids at the N-terminus by an unknown peptidase. Secreted NTPDase6 hydrolyzes nucleoside diphosphates GDP, IDP and, less efficiently, UDP and CDP to nucleoside monophosphates GMP, IMP, UMP and CMP, respectively. Secreted NTPDase6 hydrolyzes ADP to AMP and nucleoside triphosphates GTP, ITP, UTP and CTP to corresponding nucleoside diphosphates with very low efficacy (Hicks-Berger et al. 2000, Yeung et al. 2000, Ivanenkov et al. 2003). NTPDase6 requires Ca2+ or Mg2+ for catalytic activity (Hicks-Berger et al. 2000, Ivanenkov et al. 2003).
NTPDase6 may also be able to function as a membrane-bound enzyme, but its catalytic rate is very low and accounts for up to 10% of NTPDase6 activity (Hicks-Berger et al. 2000).
Where:
  CDP,GDP,IDP,UDP = any of GDP, IDP, UDP, CDP
  CMP,GMP,IMP,UMP = any of GMP, IMP(2-), UMP, CMP
  NTPDase6:Ca2+,Mg2+ = complex of ENTPD6 (78-484), Ca2+,Mg2+
Evidence (PubMed): 10948193, 11041856, 14529283

Step 11: CTP + H2O => CDP + phosphate + H(+)
Equation: CTP,GTP,UTP + H2O -> CDP,GDP,UDP + Pi + H+
Compartment: endocytic vesicle lumen
Enzyme or catalyst: ENTPD7:Ca2+ [endocytic vesicle membrane], ribonucleoside triphosphate phosphatase activity (EC 3.6.1.15)
NTPDase7 (LALP1), encoded by the ENTPD7 gene, is a cytoplasmic vesicle membrane-bound nucleotide phosphatase that hydrolyzes nucleoside triphosphates CTP, GTP and UTP to nucleoside diphosphates CDP, GDP and UDP, respectively. NTPDase7 may have a low activity towards ATP and nucleoside diphosphates (Shi et al. 2001). NTPDase7 requires Ca2+ for catalytic activity (Shi et al. 2001). In mice, NTPDase7 was shown to regulate development of IL17-secreting Th17 cells in the small intestine, possibly by regulating extracellular ATP levels (Kusu et al. 2013).
Where:
  CTP,GTP,UTP = any of CTP, GTP, UTP
  CDP,GDP,UDP = any of CDP, GDP, UDP
  ENTPD7:Ca2+ = complex of Ca2+, ENTPD7
Evidence (PubMed): 23241884, 11278936

Step 12: ATP + H2O => ADP + phosphate + H(+)
Equation: H2O + ATP,GTP,CTP,ITP,UTP -> Pi + H+ + ADP,GDP,CDP,IDP,UDP
Compartment: extracellular region
Enzyme or catalyst: ENTPD2:Ca2+,Mg2+ [plasma membrane], ribonucleoside triphosphate phosphatase activity (EC 3.6.1.15)
NTPDase2 (CD39L1), encoded by the ENTPD2 gene, is an ectonucleoside triphosphate diphosphohydrolase that is expressed at the plasma membrane where it hydrolyzes extracellular nucleoside triphosphates (ATP, GTP, CTP, ITP, UTP) to the respective nucleoside diphosphate (ADP, GDP, CDP, IDP, UDP) in the presence of Ca2+ of Mg2+ ions. NTPDase2 is only marginally active in hydrolyzing nucleoside diphosphates, such as ADP and UDP (Kegel et al. 1997, Kirley et al. 1997, Mateo et al. 1999). The alpha splicing isoform of NTPDase2 is expressed at the plasma membrane, while beta and gamma isoforms are expressed in the endoplasmic reticulum (Mateo et al. 2003). NTPDase2 may oligomerize and the oligomerization state may affect substrate specificity (Failer et al. 2003).
NTPDase2 may contribute to vascular hemostasis by exerting an opposing role to NTPDase1 (Sévigny et al. 2002).
Where:
  ATP,GTP,CTP,ITP,UTP = any of ATP, GTP, CTP, ITP, UTP
  ADP,GDP,CDP,IDP,UDP = any of ADP, GDP, CDP, IDP, UDP
  ENTPD2:Ca2+,Mg2+ = complex of ENTPD2, Ca2+,Mg2+
Evidence (PubMed): 12888562, 12694193, 11929769, 8995405, 9364474, 10510450

Participating genes (8): ENTPD1, ENTPD2, ENTPD3, ENTPD4, ENTPD5, ENTPD6, ENTPD7, ENTPD8